ambiguine H (cpd32102) in ModelSEED biochemistry

formula C26H32N2, charge 0, mass 372.552; SMILES [C-]#[N+][C@@H]1[C@@H]2c3c(C(C)(C)C=C)[nH]c4cccc(c34)C(C)(C)[C@H]2CC[C@]1(C)C=C; InChIKey DBOXZAYTFKDLHJ-CSOFANMDSA-N

MetaCyc CPD-20774

Formed in:
- DMAPP + hapalindole U <=> PPi + ambiguine H (rxn44741, EC 2.5.1.M17)
Consumed in:
- O2 + 2-Oxoglutarate + H+ + Cl- + ambiguine H => H2O + CO2 + Succinate + ambiguine A (rxn45448)